Relations of Homo sapiens LINC01754 in Comparative Toxicogenomics Database, through Pathway Commons

LINC01754 is affected by aflatoxin B1 [PMID 30157460]; benzo[e]pyrene [PMID 30157460]; methapyrilene [PMID 30157460].